TBC1D16: pathway-derived functional interactions
Reactome functional interaction network. Organism: Homo sapiens.

- TBC1D16 acts on [activation] RAB4A.